Nf1 (MGI:MGI:97306)
Organism: Mus musculus
Type: Gene Ontology causal activity model

Annotated activities:
- Nf1 has GTPase activator activity; occurs in osteoclast [PMID 17053831]
- Nf1 has GTPase activator activity; occurs in liver; occurs in myeloid cell [PMID 8563750]
- Nf1 has GTPase activator activity [PMID 16271875]
- Nf1 has GTPase activator activity; occurs in bone marrow; occurs in mast cell [PMID 11435472]
- Nf1 has GTPase activator activity; input Kras; occurs in astrocyte; occurs in neocortex [PMID 15665300]
- Nf1 has microtubule binding [GO_REF:0000008]
- Nf1 acts causally upstream of or within regulation of glial cell differentiation [PMID 12904481]
- Nf1 acts causally upstream of or within visual learning [PMID 11279521, PMID 11793011]
- Nf1 acts causally upstream of or within negative regulation of cell population proliferation [PMID 10383727, PMID 10442636, PMID 10498620, PMID 10591652, PMID 10591653, PMID 10620616, PMID 10973261, PMID 11246230, PMID 11401406, PMID 11435472, PMID 14982883, PMID 15665300, PMID 15944386, PMID 8563750, PMID 9001241]
- Nf1 acts causally upstream of or within Ras protein signal transduction (occurs in hematopoietic stem cell; occurs in liver) [PMID 10498620]
- Nf1 acts causally upstream of or within brain development (results in development of brain) [PMID 10419687]
- Nf1 acts causally upstream of or within negative regulation of endothelial cell proliferation [GO_REF:0000008, PMID 16288202]
- Nf1 acts causally upstream of or within cell communication [PMID 10442636]
- Nf1 acts causally upstream of or within artery morphogenesis [PMID 7926784]
- Nf1 acts causally upstream of or within liver development (results in development of liver) [PMID 7926784]
- Nf1 acts causally upstream of or within positive regulation of neuron apoptotic process (occurs in vagus ganglion) [PMID 10845775, PMID 7671302]
- Nf1 acts causally upstream of or within negative regulation of MAP kinase activity [PMID 10620616, PMID 11297510, PMID 12409258]
- Nf1 acts causally upstream of or within actin cytoskeleton organization (occurs in embryo; occurs in fibroblast) [PMID 16405917]
- Nf1 acts causally upstream of or within negative regulation of cell migration [GO_REF:0000008, PMID 14724565, PMID 16644864, PMID 17053831]
- Nf1 acts causally upstream of or within heart development (results in development of atrioventricular canal) [PMID 7926784]
- Nf1 acts causally upstream of or within regulation of angiogenesis [PMID 16288202]
- Nf1 acts causally upstream of or within sympathetic nervous system development (results in development of sympathetic ganglion) [PMID 16906226]
- Nf1 acts causally upstream of or within positive regulation of GTPase activity [GO_REF:0000008, PMID 11435472, PMID 8563750]
- Nf1 acts causally upstream of or within metanephros development (results in development of metanephros) [PMID 7926784]
- Nf1 acts causally upstream of or within negative regulation of angiogenesis [PMID 16648142]
- Nf1 acts causally upstream of or within heart development (results in development of interventricular septum) [PMID 12469121, PMID 7926784]
- Nf1 acts causally upstream of or within negative regulation of Ras protein signal transduction [PMID 11246230, PMID 15665300, PMID 15944386, PMID 16835260, PMID 16893911, PMID 17053831]
- Nf1 acts causally upstream of or within hair follicle maturation [PMID 25340873]
- Nf1 acts causally upstream of or within negative regulation of protein import into nucleus [PMID 12469121]
- Nf1 acts causally upstream of or within glutamate secretion, neurotransmission [PMID 25242307]
- Nf1 acts causally upstream of or within observational learning [PMID 25242307]
- Nf1 acts causally upstream of or within regulation of cell population proliferation [PMID 10678181]
- Nf1 acts causally upstream of or within extrinsic apoptotic signaling pathway via death domain receptors (occurs in mast cell; occurs in bone marrow) [PMID 15039234]
- Nf1 acts causally upstream of or within negative regulation of neuroblast proliferation [PMID 7926784]
- Nf1 acts causally upstream of or within negative regulation of astrocyte differentiation [PMID 10442636, PMID 11297510, PMID 9878702]
- Nf1 acts causally upstream of or within cerebral cortex development (results in development of neocortex layer) [PMID 11297510]
- Nf1 acts causally upstream of or within phosphatidylinositol 3-kinase/protein kinase B signal transduction (occurs in dorsal root ganglion; occurs in myelinating Schwann cell) [PMID 14724565]
- Nf1 acts causally upstream of or within negative regulation of neurotransmitter secretion [PMID 16298082]
- Nf1 acts causally upstream of or within regulation of synaptic transmission, GABAergic [PMID 11793011]
- Nf1 acts causally upstream of or within regulation of bone resorption [PMID 17053831]
- Nf1 acts causally upstream of or within positive regulation of apoptotic process [PMID 17053831]
- Nf1 acts causally upstream of or within heart development (results in development of endocardial cushion) [PMID 12469121, PMID 7926784]
- Nf1 acts causally upstream of or within negative regulation of oligodendrocyte differentiation [PMID 15944386]
- Nf1 acts causally upstream of or within long-term synaptic potentiation [PMID 16271875]
- Nf1 acts causally upstream of or within camera-type eye morphogenesis [PMID 7926784]
- Nf1 acts causally upstream of or within positive regulation of endothelial cell proliferation [PMID 16644864]
- Nf1 acts causally upstream of or within gamma-aminobutyric acid secretion, neurotransmission [PMID 25242307]
- Nf1 acts causally upstream of or within positive regulation of neuron apoptotic process (occurs in trigeminal ganglion) [PMID 10845775, PMID 7671302]
- Nf1 acts causally upstream of or within regulation of cell-matrix adhesion [PMID 16405917]
- Nf1 acts causally upstream of or within negative regulation of MAPK cascade [GO_REF:0000008, PMID 16644864]
- Nf1 acts causally upstream of or within skeletal muscle tissue development (results in development of shoulder) [PMID 7926784]
- Nf1 acts causally upstream of or within negative regulation of Rac protein signal transduction [PMID 15665300]
- Nf1 acts causally upstream of or within regulation of ERK1 and ERK2 cascade [PMID 16271875]
- Nf1 acts causally upstream of or within adrenal gland development (results in development of adrenal medulla) [PMID 16906226]
- Nf1 acts causally upstream of or within positive regulation of apoptotic process (occurs in bone marrow) [PMID 15039234]
- Nf1 acts causally upstream of or within regulation of long-term synaptic potentiation [PMID 25242307]
- Nf1 acts causally upstream of or within myelination in peripheral nervous system [PMID 10586246]
- Nf1 acts causally upstream of or within negative regulation of protein kinase activity (input Akt1) [PMID 17053831]
- Nf1 acts causally upstream of or within Ras protein signal transduction (occurs in liver; occurs in myeloid cell) [PMID 8563750]
- Nf1 acts causally upstream of or within positive regulation of extrinsic apoptotic signaling pathway in absence of ligand [PMID 15039234]
- Nf1 acts causally upstream of or within Schwann cell development (occurs in dorsal root ganglion; results in development of myelinating Schwann cell) [PMID 9001241]
- Nf1 acts causally upstream of or within heart development (results in development of atrioventricular endocardial cushion) [PMID 12469121]
- Nf1 acts causally upstream of or within Ras protein signal transduction (occurs in embryo) [PMID 16906226]
- Nf1 acts causally upstream of or within Ras protein signal transduction (occurs in dorsal root ganglion; occurs in neural crest derived neuron) [PMID 10845775]
- Nf1 acts causally upstream of or within Ras protein signal transduction (occurs in endothelial cell; occurs in endocardial cushion) [PMID 12469121]
- Nf1 acts causally upstream of or within forebrain morphogenesis [PMID 11297510]
- Nf1 acts causally upstream of or within Ras protein signal transduction (occurs in trigeminal ganglion; occurs in neural crest derived neuron) [PMID 10845775]
- Nf1 acts causally upstream of or within Ras protein signal transduction (occurs in neural crest derived neuron; occurs in vagus ganglion) [PMID 10845775]
- Nf1 acts causally upstream of or within pigmentation [PMID 10620616]
- Nf1 acts causally upstream of or within positive regulation of adenylate cyclase activity [PMID 11788835]
- Nf1 acts causally upstream of or within pigmentation (occurs in skin) [PMID 10594763]
- Nf1 acts causally upstream of or within negative regulation of cell-matrix adhesion [PMID 17053831]
- Nf1 acts causally upstream of or within regulation of gene expression [PMID 25242307]
- Nf1 acts causally upstream of or within amygdala development [PMID 25242307]
- Nf1 acts causally upstream of or within negative regulation of protein kinase activity (input Abl1) [PMID 16835260]
- Nf1 acts causally upstream of or within positive regulation of neuron apoptotic process (occurs in dorsal root ganglion) [PMID 10845775, PMID 11297510, PMID 7671302]
- Nf1 acts causally upstream of or within positive regulation of apoptotic process (occurs in telencephalon) [PMID 15944386]
- Nf1 acts causally upstream of or within regulation of MAPK cascade [PMID 25242307]
- Nf1 acts causally upstream of or within positive regulation of neuron apoptotic process (occurs in cervical ganglion) [PMID 7671302]
- Nf1 acts causally upstream of or within skeletal muscle tissue development (results in development of eye skeletal muscle) [PMID 7926784]
- Nf1 acts causally upstream of or within MAPK cascade (occurs in dorsal root ganglion; occurs in myelinating Schwann cell) [PMID 14724565]
- Nf1 acts causally upstream of or within positive regulation of apoptotic process (occurs in central nervous system) [PMID 15944386]
- Nf1 acts causally upstream of or within wound healing (occurs in dermis) [PMID 10383727]
- Nf1 acts causally upstream of or within smooth muscle tissue development (results in development of stomach) [PMID 7926784]
- Nf1 acts causally upstream of or within forebrain astrocyte development (occurs in telencephalon; results in development of astrocyte) [PMID 15944386]
- Nf1 acts causally upstream of or within heart development (results in development of heart) [PMID 10419687]
- Nf1 acts causally upstream of or within negative regulation of osteoclast differentiation [PMID 17053831]
- Nf1 acts causally upstream of or within extracellular matrix organization [PMID 16835260]
- Nf1 acts causally upstream of or within heart development (results in development of outflow tract) [PMID 7920653]
- Nf1 acts causally upstream of or within Ras protein signal transduction (occurs in myelinating Schwann cell; occurs in dorsal root ganglion) [PMID 9001241]
- Nf1 acts causally upstream of or within response to hypoxia (occurs in cornea blood vessel) [PMID 16288202]
- Nf1 acts causally upstream of or within peripheral nervous system development (results in development of dorsal root ganglion) [PMID 10419687]
- Nf1 acts causally upstream of or within Ras protein signal transduction (occurs in bone marrow; occurs in mast cell) [PMID 11435472]
- Nf1 acts causally upstream of or within neural tube development (results in development of neural tube) [PMID 10419687]
- Nf1 acts causally upstream of or within response to hypoxia (occurs in retina blood vessel) [PMID 16288202]
- Nf1 acts causally upstream of or within collagen fibril organization (occurs in dermis) [PMID 10383727]
- Nf1 acts causally upstream of or within spinal cord development (results in development of dorsal root ganglion) [PMID 16906226]
- Nf1 acts causally upstream of or within osteoblast differentiation (results in acquisition of features of osteoblast) [PMID 16893911]
- Nf1 acts causally upstream of or within cellular response to heat [PMID 20661302]
- Nf1 acts causally upstream of or within skeletal muscle tissue development (results in development of anterior abdominal wall muscle) [PMID 7926784]
- Nf1 acts causally upstream of or within actin cytoskeleton organization (occurs in neocortex; occurs in astrocyte) [PMID 15665300]
- Nf1 acts causally upstream of or within regulation of long-term neuronal synaptic plasticity (occurs in hippocampus CA1) [PMID 11793011]
- Nf1 has protein binding; input Cav1 [PMID 16405917]
Other statements:
- Nf1 (located in cytoplasm) [PMID 15133494]
- Ras protein signal transduction (occurs in dorsal root ganglion) [PMID 10845775]
- Ras protein signal transduction (occurs in trigeminal ganglion) [PMID 10845775]
- Ras protein signal transduction (occurs in vagus ganglion) [PMID 10845775]
- extrinsic apoptotic signaling pathway via death domain receptors (occurs in bone marrow) [PMID 15039234]